Reaction: N-Acetylgalactosamine 4-sulfate + DWA-2 = G12336 + H2O
Not balanced or not checked.
Compounds:
- N-Acetylgalactosamine 4-sulfate (MNXM63542; chebi:80408), C8H15NO9S, charge 0, SMILES CC(=O)N[C@H]1C(O)O[C@H](CO)[C@H](OS(=O)(=O)O)[C@@H]1O
- DWA-2 (MNXM9321; keggG:G00872)
- G12336 (MNXM7898; keggG:G12336)
- H2O (WATER; mnx:WATER), H2O, charge 0, SMILES [H]O[H]

The same reaction in each source database:
- KEGG: G12336 + H2O <=> DWA-2 + N-Acetylgalactosamine 4-sulfate

Names: hyaluronoglucosaminidase
EC numbers: 3.2.1.35 (hyaluronoglucosaminidase)
Source identifiers: KEGG R07825
MetaNetX MNXR111410
